Text mining of the figure suggests these Homo sapiens genes: SLC2A1, LDHA, LDHB, LDHC, SOD1, SOD2, SOD3, SLC16A4, SLC16A3, HSPB1, HSPB2, DNAJB1, DNAJB1P1, HSPA1A, HSPA4, HSP90AA1, HSP90AA2P, HSP90AB1

Caption: The pathway of NIPP impact on tumor cells. During the discharge process in Plasma care, a significant amount of ROS is generated. These ROS enter tumor cells, disrupt the mitochondria within the tumor cells, and hinder the aerobic glucose metabolism process, leading to increased anaerobic metabolism of glucose and the production of a substantial amount of lactate. Additionally, this process results in an increase in LDH activity, while SOD remains largely unchanged. Furthermore, ROS also alters the cell cytoskeleton, leading to the rearrangement of the cytoskeleton, which subsequently affects the migration and invasive abilities of tumor cells. These processes are not significantly inhibited by the short-term, minor elevation in the expression of heat shock proteins
Paper: Non-Invasive Physical Plasma as an Oncological Therapy Option: Modulation of Cancer Cell Growth, Motility, and Metabolism Without Induction of Cancer Resistance Factors. Yanqing Wang, et al. Cancers (Basel). 2025 Nov;17(21). PMC12607350, F11
Pathway figure: Pathway of NIPP impact on tumor cells
